Complex: HOPS tethering complex
Organism: Homo sapiens
Complex Portal accession: CPX-6212
Also called: homotypic fusion and protein sorting tethering complex; homotypic fusion and protein sorting complex; HOPS complex; non CATCHR family complex
Assembly: Heterohexamer

Multisubunit tethering complex involved in endo-lysosomal vesicle trafficking and lysosome biogenesis by cross-linking two membranes, and facilitating the formation of a SNARE complex during fusion. Required for the delivery of vacuolar proteins and homotypic fusion of vacuoles and controls the clearance of late endosomes and autophagosomes during heterophagy and autophagy through promoting fusion of these vesicles with the vacuole. Interacts with Rab GTPases RAB7 (P51149 and Q96AH8). Possibly attaches endosomes to the cytoskeleton and required for the fusion of lysosomes with late endosomes and autophagosomes.

Properties: The complex has an elongated structure. The core is constituted by subunits VPS11, VPS16 and VPS18, and presents the SNARE-interacting VPS33A subunit on one side and bind the Rab GTPase‐interacting subunits at opposite end (VPS39 and VPS41).

Gene Ontology: HOPS complex (GO:0030897); endosomal vesicle fusion (GO:0034058); regulation of SNARE complex assembly (GO:0035542)

Components:
- VPS41 (Vacuolar protein sorting-associated protein 41 homolog, UniProt P49754), 1 copy
- VPS33A (Vacuolar protein sorting-associated protein 33A, UniProt Q96AX1), 1 copy
- VPS39 (Vam6/Vps39-like protein, UniProt Q96JC1), 1 copy
- VPS16 (Vacuolar protein sorting-associated protein 16 homolog, UniProt Q9H269), 1 copy
- VPS11 (Vacuolar protein sorting-associated protein 11 homolog, UniProt Q9H270), 1 copy
- VPS18 (Vacuolar protein sorting-associated protein 18 homolog, UniProt Q9P253), 1 copy

Evidence: biological system reconstruction evidence based on inference from background scientific knowledge used in manual assertion (ECO:0005547)
References: PMID 24554770, PMID 23351085, PMID 29778605